ADRA1A (adrenergic, alpha-1A-, receptor)
Signalling relations curated in SPIKE. Organism: Homo sapiens.

Member of: Rhodopsin-alpha (family)
Interacts with: BMP1 (Y2H) [PMID 15525470, 17145710]; ABR (Y2H) [PMID 17145710]; FLNC (Y2H) [PMID 15525470, 17145710]